Organism: Homo sapiens

Regulation collected from pathway and interaction resources:
1. AURKA (Aurora kinase A) inhibits [this gene product] [HINT, PhosphoSite, RLIMS-P, SIGNOR, Sparser, iPTMnet; PMID 23785518, 28114281, 24858415]
2. CHEK2 (Serine/threonine-protein kinase Chk2) activates [this gene product] [PhosphoSite, SIGNOR, Sparser, iPTMnet; PMID 22071692, 23315288, 32603638]
3. CSNK2A1 (Casein kinase II subunit alpha) acts on [this gene product] [HINT, InnateDB, PhosphoSite, iPTMnet; PMID 15824109, 17936701, 26973240]
4. STK16 (Serine/threonine-protein kinase 16) activates [this gene product] [SPIKE, Wang; PMID 17145710, 17353931]
5. CDK1 (Cyclin-dependent kinase 1) inhibits [this gene product] [SIGNOR; PMID 36813923]
6. CSNK1A1 (Casein kinase I isoform alpha) acts on [this gene product] [PhosphoSite, iPTMnet; PMID 23785518]
7. GSK3B (Glycogen synthase kinase-3 beta) acts on [this gene product] [PhosphoSite, Sparser, iPTMnet; PMID 20637892]
8. NEK1 (Serine/threonine-protein kinase Nek1) inhibits [this gene product] [PhosphoSite, RLIMS-P, SIGNOR, iPTMnet; PMID 23255108]
9. SRC (Proto-oncogene tyrosine-protein kinase Src) inhibits [this gene product] [REACH, SIGNOR; PMID 21212839]
10. Signalling regulators without a cited paper, each activates [this gene product]: BMX, CDK4, CDK5, CDK7, CLK1, DYRK2, LCK, MAP3K14, MARK2, NEK9, PIM1, PRKACA, PTK2B, RPS6KA2, STK25, STK3, TBK1, TGFBR2, TNNI3K, WEE1, WNK1 [Wang]
11. HIF1A (Hypoxia-inducible factor 1-alpha) induces transcription of [this gene product] [ExTRI, FANTOM4, RegNetwork, TFe, TRED, TRRUST, DoRothEA confidence A; PMID 12205091, 15930297, 15962286, 16883594, 17140440, 17482131, 21887475, 22150821, 22396654, 23159849]
12. MYC (Myc proto-oncogene protein) induces transcription of [this gene product] [DoRothEA-A, ExTRI, HTRI, HTRIdb, RegNetwork, TRED, DoRothEA confidence A; PMID 12695333, 22286234]
13. Transcription factors without a cited paper, each regulates transcription of [this gene product]: E2F4 [PAZAR, RegNetwork, TRED, DoRothEA confidence A]
14. hsa-miR-155-5p targets the mRNA of [this gene product] [miRTarBase; PMID 23353819]
15. hsa-miR-204-3p targets the mRNA of [this gene product] [ncRDeathDB; PMID 25517751]
16. hsa-miR-204-5p targets the mRNA of [this gene product] [ncRDeathDB; PMID 25517751]
17. hsa-miR-21 targets the mRNA of [this gene product] [miRTarBase; PMID 24012640]
18. Small molecules without a cited paper, each acts on [this gene product]: 10113978, 11167602, 11707110, 117947097, 216239, 23725625, 25102847, 25126798, 5329102, 6442177, 6450551, 6918289 [CancerDrugsDB]
19. Phosphorylation at Ser33 by CSNK2A1 [PhosphoSite]
20. Phosphorylation at Ser38 by CSNK2A1 [PhosphoSite]
21. Phosphorylation at Ser43 by CSNK2A1 [PhosphoSite]
22. Phosphorylation at Ser68 by GSK3B [PhosphoSite, Sparser; PMID 20637892]
23. Phosphorylation at Ser72 by AURKA [PhosphoSite, RLIMS-P, Sparser; PMID 23785518, 24858415, 28114281]; CSNK1A1 [PhosphoSite]
24. Phosphorylation at Ser80 by CDK1 [SIGNOR; PMID 36813923]
25. Phosphorylation at Thr100 by NEK1 [PhosphoSite]
26. Phosphorylation at Thr105 by NEK1 [PhosphoSite]
27. Phosphorylation at Ser111 by CHEK2 [PhosphoSite, SIGNOR, Sparser; PMID 22071692, 23315288, 32603638]
28. Phosphorylation at Tyr112 by NEK1 [PhosphoSite]
29. Phosphorylation at Ser168 by NEK1 [PhosphoSite, RLIMS-P, SIGNOR; PMID 23255108]
30. Phosphorylation at Tyr175 by NEK1 [PhosphoSite]
31. Phosphorylation at Ser183 by NEK1 [PhosphoSite]
32. Phosphorylation at Tyr185 by SRC [REACH, SIGNOR; PMID 21212839]
33. Phosphorylation at Thr202 by NEK1 [PhosphoSite]
34. Binding partners, no direction known: CDKN2A [BioGRID, HINT, SPIKE; PMID 7604013, 17353931, 26211615, 17145710]; CDKN2A [BioGRID, HINT, SPIKE; PMID 7604013, 17353931, 26211615, 17145710]; CUL2 [BioGRID, HINT, HPRD, InnateDB, IntAct, Lit-BM-17, MPPI, SPIKE; PMID 10318914, 11779168, 10421634, 10449727, 11384984, 15601820, 17353931, 17439941, 18323857, 25661653, 28591624, 31444342, 33961781, 38382526, 9122164, 9447969, 9751722, 10587522, 10823831, 11024059, 11865071, 12048197, 12604794, 15060148, 15611064, 15966899, 16261165, 16503656, 16611863, 17132228, 17339318, 18173839, 18187417, 19030229, 20049704, 21145461, 21685897, 21942715, 22086907, 22234250, 22286099, 23401859, 24469044, 26735018, 26743088, 26751167, 26846855, 27697924, 17145710]; ELOB [HINT, HPRD, InnateDB, IntAct, Lit-BM-17, MPPI, SPIKE; PMID 10205047, 10449727, 10587522, 10635329, 12004076, 12050673, 15601820, 17353931, 17986458, 18323857, 20871634, 22369643, 23065727, 23102223, 24436777, 25166285, 25661653, 27811928, 28288108, 28853884, 29650462, 29949369, 30040896, 30135421, 31178587, 31444342, 31746102, 32697072, 33596073, 33961781, 34416073, 34586829, 35271311, 36202813, 36216795, 36329119, 36749883, 37354907, 37443112, 37708384, 37914719, 37919549, 37942685, 38180485, 38382526, 38548768, 7660130, 9122164, 9447969, 9751722, 7660122, 10823831, 12048197, 12604794, 14636579, 15060148, 15935760, 16503656, 17339318, 17922844, 18173839, 18187417, 19030229, 20049704, 21942715, 22234250, 22286099, 24469044, 25500545, 26735018, 26751167, 27517496, 17145710]; ELOC [HINT, HPRD, InnateDB, IntAct, Lit-BM-17, MPPI, SPIKE; PMID 10205047, 10421634, 10449727, 10587522, 10635329, 11739384, 12004076, 12050673, 15601820, 17244529, 17353931, 17558023, 17986458, 18323857, 20871634, 22369643, 23065727, 23102223, 24436777, 25166285, 25661653, 27811928, 28288108, 28591624, 28853884, 29401731, 29650462, 29949369, 30040896, 30135421, 31178587, 31444342, 31746102, 32697072, 33596073, 33961781, 34586829, 35205757, 35271311, 36202813, 36216795, 36329119, 36749883, 37354907, 37443112, 37708384, 37914719, 37919549, 37942685, 38180485, 38382526, 38548768, 7660130, 8674032, 9122164, 9447969, 9751722, 18305400, 7660122, 10823831, 12604794, 14636579, 15060148, 15611064, 15935760, 16503656, 17922844, 18187417, 19030229, 20300531, 21685897, 21942715, 22234250, 24469044, 25500545, 26735018, 26751167, 27517496, 17145710]; EPAS1 [BioGRID, HINT, HPRD, IntAct, LMPID, Lit-BM-17, SPIKE; PMID 17967880, 26735578, 10823831, 11292862, 17986458, 30135421, 30487161, 14691554, 10353251, 10878807, 11331613, 12604794, 15611064, 17339318, 21685897, 23401859, 25500545, 26342197]; FLNA [HINT, HPRD, Lit-BM-17; PMID 12169691, 8674032]; FN1 [BioGRID, HPRD, SPIKE; PMID 9651579, 18323857]; HIF1AN [HINT, HPRD; PMID 11641274, 19726677]; HIF3A [HPRD, LMPID; PMID 12538644]; HNRNPA2B1 [BioGRID, HPRD; PMID 11517223]; JADE1 [HINT, HPRD, Lit-BM-17, SPIKE; PMID 12169691, 14973063, 16713569]; MCM7 [HINT, SPIKE; PMID 17353931, 21658608, 17145710]; MDFI [HINT, IntAct; PMID 25910212, 25416956, 31515488]; PDCD5 [HINT, Lit-BM-17, SPIKE; PMID 17353931, 24469044, 17145710]; PRKCZ [BioGRID, DOMINO, SPIKE; PMID 17101696, 17350623]; PSMC3 [HPRD, Lit-BM-17, SPIKE; PMID 14556007, 16713569]; RACK1 [IntAct, Lit-BM-17; PMID 20871634]; RBX1 [HINT, HPRD, InnateDB, IntAct, SPIKE; PMID 15601820, 17353931, 33567268, 17145710]; SNRNP200 [HINT, SPIKE; PMID 17353931, 35205757, 17145710]; TPT1 [HINT, SPIKE; PMID 17353931, 23387829, 17145710]; UBE2D3 [HINT, SPIKE; PMID 17353931, 32589900, 17145710]; USP33 [HINT, HPRD, Lit-BM-17; PMID 11739384, 19706539]; VBP1 [HINT, HPRD, Lit-BM-17; PMID 12169691, 8674032, 23964080]; [this gene product] [BioGRID, HINT, MPPI; PMID 16407835, 21625219, 10205047, 22369643, 23065727, 23102223, 24436777, 25166285, 26211615, 27811928, 28288108, 28853884, 29650462, 29949369, 30040896, 30903204, 31178587, 31746102, 36202813, 36329119, 36749883, 37443112, 37708384, 37919549, 37942685, 38180485, 9447969]; ZNF197 [HPRD, Lit-BM-17; PMID 12682018]

Intercellular roles and location: intracellular, plasma membrane

Target: VHL
Identifier: P40337
Protein name: von Hippel-Lindau disease tumor suppressor